L-dopa (Homo sapiens): relations recorded in Recon X
The pairs below are inferred automatically from reactions and complexes. Any citations are for those, not for the pair itself.

L-dopa is produced from 5,6,7,8-tetrahydrobiopterin [PMID 9920892, 10727395]; L-dopaquinone [PMID 10903891]; L-tyrosine [PMID 5294951, 9920892, 10727395].
L-dopa is used to produce 3-O-methyldopa [PMID 12075857]; L-dopaquinone [PMID 5294951, 10903891]; S-adenosyl-L-homocysteine [PMID 12075857]; dopaminium(1+).
L-dopa reacts with S-adenosyl-L-methionine [PMID 12075857].